IL3
Organism: Homo sapiens
Identifier: P08700
Protein name: Interleukin-3

Regulation collected from pathway and interaction resources:
1. RUNX1 (Runt-related transcription factor 1) activates IL3 [KEGG, SPIKE; PMID 9036972]
2. Signalling regulators without a cited paper, each activates IL3: ALDH1A2, FOS, HDC, IFNG, IL2, JUN, NFATC1, NFATC2, NFATC3, POU2F1, PRKACA, PRKACB, PRKACG, TGFB1, THPO [Wang]
3. Signalling regulators without a cited paper, each inhibits IL3: IL4, MAP2K1, PTPN6, SPRED1, TGFB2 [Wang]
4. RUNX1 (Runt-related transcription factor 1) represses transcription of IL3 [CytReg, DoRothEA-A, ExTRI, HOCOMOCO, JASPAR, PAZAR, TRRUST, DoRothEA confidence A; PMID 10023677, 11997340, 15735013, 20506188, 8180380, 9036972]
5. FOSB+JUN complex induces transcription of IL3 [CytReg, ExTRI, TFactS, TRRUST; PMID 1571552, 7642615, 8228815, 8454603, 8704203]
6. FOSB+JUNB complex induces transcription of IL3 [CytReg, ExTRI, TFactS, TRRUST; PMID 1571552, 7642615, 8228815, 8454603, 8704203]
7. FOSB+JUND complex induces transcription of IL3 [CytReg, ExTRI, TFactS, TRRUST; PMID 1571552, 7642615, 8228815, 8454603, 8704203]
8. FOSL1+JUN complex induces transcription of IL3 [CytReg, ExTRI, TFactS, TRRUST; PMID 1571552, 7642615, 8228815, 8454603, 8704203]
9. FOSL1+JUNB complex induces transcription of IL3 [CytReg, ExTRI, TFactS, TRRUST; PMID 1571552, 7642615, 8228815, 8454603, 8704203]
10. FOSL1+JUND complex induces transcription of IL3 [CytReg, ExTRI, TFactS, TRRUST; PMID 1571552, 7642615, 8228815, 8454603, 8704203]
11. FOSL2+JUN complex induces transcription of IL3 [CytReg, ExTRI, TFactS, TRRUST; PMID 1571552, 7642615, 8228815, 8454603, 8704203]
12. FOSL2+JUNB complex induces transcription of IL3 [CytReg, ExTRI, TFactS, TRRUST; PMID 1571552, 7642615, 8228815, 8454603, 8704203]
13. FOSL2+JUND complex induces transcription of IL3 [CytReg, ExTRI, TFactS, TRRUST; PMID 1571552, 7642615, 8228815, 8454603, 8704203]
14. FOS+JUN complex induces transcription of IL3 [CytReg, ExTRI, TFactS, TRRUST; PMID 1571552, 7642615, 8228815, 8454603, 8704203]
15. FOS+JUNB complex induces transcription of IL3 [CytReg, ExTRI, TFactS, TRRUST; PMID 1571552, 7642615, 8228815, 8454603, 8704203]
16. FOS+JUND complex induces transcription of IL3 [CytReg, ExTRI, TFactS, TRRUST; PMID 1571552, 7642615, 8228815, 8454603, 8704203]
17. JUN complex induces transcription of IL3 [CytReg, ExTRI, TFactS, TRRUST; PMID 1571552, 7642615, 8228815, 8454603, 8704203]
18. JUN (Transcription factor Jun) induces transcription of IL3 [CytReg, ExTRI, TFactS, TRRUST, DoRothEA confidence D; PMID 1571552, 7579683, 7642615, 8228815, 8454603]
19. JUNB complex induces transcription of IL3 [CytReg, ExTRI, TFactS, TRRUST; PMID 1571552, 7642615, 8228815, 8454603, 8704203]
20. JUNB+JUND complex induces transcription of IL3 [CytReg, ExTRI, TFactS, TRRUST; PMID 1571552, 7642615, 8228815, 8454603, 8704203]
21. JUND complex induces transcription of IL3 [CytReg, ExTRI, TFactS, TRRUST; PMID 1571552, 7642615, 8228815, 8454603, 8704203]
22. JUN+JUNB complex induces transcription of IL3 [CytReg, ExTRI, TFactS, TRRUST; PMID 1571552, 7642615, 8228815, 8454603, 8704203]
23. JUN+JUND complex induces transcription of IL3 [CytReg, ExTRI, TFactS, TRRUST; PMID 1571552, 7642615, 8228815, 8454603, 8704203]
24. POU2F1 (POU domain, class 2, transcription factor 1) represses transcription of IL3 [CytReg, DoRothEA-A, ExTRI, NTNU.Curated, PAZAR, RegNetwork, TRED, DoRothEA confidence A; PMID 11997340, 16498406, 8120390, 8454603, 9047239]
25. EGR1 (Early growth response protein 1) induces transcription of IL3 [CytReg, ExTRI, GEREDB, PAZAR, TRRUST, DoRothEA confidence A; PMID 18928619, 19426596, 8035792]
26. ETS1 (Protein C-ets-1) inhibits (majority of sources) or activates IL3 [CytReg, PAZAR, RegNetwork, TFactS, TRED, TRRD, TRRUST, DoRothEA confidence A; PMID 12387738, 25861992, 8704203]
27. FOS (Protein c-Fos) induces transcription of IL3 [CytReg, ExTRI, RegNetwork, TRED, DoRothEA confidence D; PMID 1571552, 7579683, 8454603]
28. NFIL3 (Nuclear factor interleukin-3-regulated protein) induces transcription of IL3 [ExTRI, IntAct, SIGNOR, DoRothEA confidence D; PMID 12023274, 15087429, 7565758]
29. CEBPB (CCAAT/enhancer-binding protein beta) induces transcription of IL3 [ExTRI, RegNetwork, TRED, TRRUST, DoRothEA confidence A; PMID 10453008, 12574125]
30. CTCF (Transcriptional repressor CTCF) induces transcription of IL3 [CytReg, ExTRI, PAZAR, DoRothEA confidence D; PMID 19158269, 23024272]
31. JUNB (Transcription factor JunB) induces transcription of IL3 [CytReg, TRRUST, DoRothEA confidence D; PMID 8228815, 8704203]
32. JUND (Transcription factor JunD) induces transcription of IL3 [CytReg, RegNetwork, TRED, TRRUST, DoRothEA confidence A; PMID 8228815, 8704203]
33. SP1 (Transcription factor Sp1) induces transcription of IL3 [ExTRI, RegNetwork, TRED, TRRUST, DoRothEA confidence A; PMID 23226269, 8454603]
34. VEZF1 (Vascular endothelial zinc finger 1) induces transcription of IL3 [CytReg, ExTRI, TRRUST, DoRothEA confidence D; PMID 8035792, 9865462]
35. CEBPA (CCAAT/enhancer-binding protein alpha) induces transcription of IL3 [PAZAR, RegNetwork, TRED, TRRUST, DoRothEA confidence A; PMID 10453008]
36. DNMT1 (DNA (cytosine-5)-methyltransferase 1) represses transcription of IL3 [ExTRI, TRRUST, DoRothEA confidence D; PMID 15735013]
37. EGR2 (E3 SUMO-protein ligase EGR2) induces transcription of IL3 [CytReg, ExTRI, GEREDB; PMID 8035792]
38. ELF1 (ETS-related transcription factor Elf-1) induces transcription of IL3 [CytReg, ExTRI, GEREDB; PMID 8228815]
39. ETV6 (Transcription factor ETV6) represses transcription of IL3 [ExTRI, NTNU.Curated; PMID 10023677]
40. GATA3 (Trans-acting T-cell-specific transcription factor GATA-3) represses transcription of IL3 [CytReg; PMID 17717199]
41. NFATC1 (Nuclear factor of activated T-cells, cytoplasmic 1) represses transcription of IL3 [CytReg; PMID 16498406]
42. NFATC2 (Nuclear factor of activated T-cells, cytoplasmic 2) induces transcription of IL3 [CytReg; PMID 9047239]
43. POU2F2 (POU domain, class 2, transcription factor 2) induces transcription of IL3 [CytReg; PMID 8454603]
44. RUNX1T1 (Protein CBFA2T1) induces transcription of IL3 [TRRUST; PMID 15735013]
45. TFAP2A (Transcription factor AP-2-alpha) induces transcription of IL3 [ExTRI, NTNU.Curated, RegNetwork, TRED, DoRothEA confidence D; PMID 10480868]
46. YY1 (Transcriptional repressor protein YY1) induces transcription of IL3 [ExTRI, NTNU.Curated; PMID 10480868]
47. Transcription factors without a cited paper, each represses transcription of IL3: HDAC1+NCOR1+SIN3A, HDAC2+NCOR1+SIN3A [KEGG-MEDICUS]
48. Binding partners, no direction known: IL1A [Cui2007, Wang]; IL3 [HINT, HPRD, NetPath; PMID 12943658, 29374162, 9278420]; IL6 [Cui2007, Wang]; IL9 [Cui2007, Wang]; KITLG [Cui2007, Wang]

Intercellular roles and location: ecm, extracellular, ligand, secreted
NetPath pathways: Interleukin-3 (IL-3)
SignaLink pathways: JAK/STAT